Oleclumab (USAN/INN)
KEGG drug D10963

[Properties]
Type: Monoclonal antibody

[Efficacy]
Antineoplastic, Anti-CD73 antibody

[Targets]
NT5E (CD73)

[Pathways of the targets]
Purine metabolism (hsa00230)
Pyrimidine metabolism (hsa00240)

[Classification]
Target-based classification of drugs > Enzymes > Hydrolases (EC3) > Phosphatases > NT5E (CD73)

[Comment]
Treatment of pancreatic and colorectal cancer

[Cross-references]
CAS: 1803176-05-7
PubChem: 350078328
